Relations between molecules in a Homo sapiens pathway from PathBank.
The pairs below are inferred automatically from reactions and complexes. Any citations are for those, not for the pair itself.

- histamine affects HRH1 [PMID 2419744, 11238657, 12147327, 16354729, 18360087, 23333628].
- 1-phosphatidyl-1D-myo-inositol 4,5-bisphosphate is consumed under control of PLCB1 [PMID 11672421, 11752597, 15219998, 15343367, 17376402].
- 1-phosphatidyl-1D-myo-inositol 4,5-bisphosphate is used to produce 1D-myo-inositol 1,4,5-trisphosphate [PMID 7486687, 10579907, 11399424, 11672421, 11752597, 13678960 and 5 more]; 1,2-diacyl-sn-glycerol.
- PLCB1 controls production of 1D-myo-inositol 1,4,5-trisphosphate [PMID 1319997, 1328213, 1708307, 2558572, 3144974, 7683662 and 35 more]; 1,2-diacyl-sn-glycerol [PMID 1333955, 1374290, 1376928, 1599430, 1644792, 1705565 and 20 more].
- ITPR1 controls transport of the chemical calcium(2+) [PMID 1693919, 11413485, 12471263, 15545263, 16920709, 17429043 and 5 more].
- Found in complexes with one another: GNAQ, GNB1, GNG2, HRH1 [PMID 7972043, 9238069, 10518015, 15004227, 15782186, 16099817 and 3 more].
- GNAQ interacts with PLCB1 [PMID 11753430, 12193606, 16754659].
- NFKB1 interacts with PRKCB.

Genes (8): GNAQ, GNB1, GNG2, HRH1, ITPR1, NFKB1, PLCB1, PRKCB
Small molecules (5): 1,2-diacyl-sn-glycerol; 1-phosphatidyl-1D-myo-inositol 4,5-bisphosphate; 1D-myo-inositol 1,4,5-trisphosphate; calcium(2+); histamine

Pathway: Triprolidine H1-Antihistamine Action